Zfp36: innate immunity interactions
Curated in InnateDB. Organism: Mus musculus.

Stat4 interacts with Zfp36 (transcriptional regulation; Zfp36 dna). chromatin immunoprecipitation array, CD4-positive helper T cell, PMID 19710469